Protein lipoylation via endogenous pathway in Delftia acidovorans (strain DSM 14801 / SPH-1)

Class: Protein modification

Sub-pathway: protein N(6)-(lipoyl)lysine from octanoyl-[acyl-carrier-protein]
Step 1 of 2: Octanoyltransferase, gene lipB (Daci_0411), UniProt A9BPT8, EC 2.3.1.181
  octanoyl-[ACP] + L-lysyl-[protein] = N(6)-octanoyl-L-lysyl-[protein] + holo-[ACP] + H(+) [RHEA:17665]
  Location: Cytoplasm
  Evidence for the pathway: by sequence model
Step 2 of 2: Lipoyl synthase, gene lipA (Daci_0410), UniProt A9BPT7, EC 2.8.1.8
  [[Fe-S] cluster scaffold protein carrying a second [4Fe-4S](2+) cluster] + N(6)-octanoyl-L-lysyl-[protein] + 2 oxidized [2Fe-2S]-[ferredoxin] + 2 S-adenosyl-L-methionine + 4 H(+) = [[Fe-S] cluster scaffold protein] + N(6)-[(R)-dihydrolipoyl]-L-lysyl-[protein] + 4 Fe(3+) + 2 hydrogen sulfide + 2 5'-deoxyadenosine + 2 L-methionine + 2 reduced [2Fe-2S]-[ferredoxin] [RHEA:16585]
  Cofactors: [4Fe-4S] cluster
  Location: Cytoplasm
  Function: Catalyzes the radical-mediated insertion of two sulfur atoms into the C-6 and C-8 positions of the octanoyl moiety bound to the lipoyl domains of lipoate-dependent enzymes, thereby converting the octanoylated domains into lipoylated derivatives.
  Evidence for the pathway: by sequence model
